Organism: Bacillus cereus ATCC 14579
Source: RegPrecise 3
Regulator type: Transcription factor
Regulation mode: repressor
Size: 7 genes in 6 operons
Method: comparative genomics reconstruction; positions are relative to the first gene's start codon

Regulated operons:
Operon ribB-ribD
  Sites: ACTTACATAAGGTAACT at -202 (score 5.1); ACTTACGTTGTGTAAGT at -82 (score 4.7)
  ribB (BC3388): GTP cyclohydrolase II( EC 3.5.4.25 )
  ribD (BC3387): Diaminohydroxyphosphoribosylaminopyrimidine deaminase (EC 3.5.4.26) / 5-amino-6-(5-phosphoribosylamino)uracil reductase (EC 1.1.1.193)
Operon yodB
  Site: ACTTACTTTTTACAAGA at -49 (score 4.1)
  yodB (BC5197): Transcriptional regulator of oxidative stress, HxlR family
Operon spxA
  Site: AGTTACTTATTAAAAGT at -165 (score 4.7)
  spxA (BC1188): RNA polymerase-binding transcriptional regulator of oxidative stress response
Operon azoR2
  Site: ACTTACATAAGGTAAGT at -78 (score 5.2)
  azoR2 (BC2194): FMN-dependent NADH-azoreductase
Operon catR
  Sites: ACTTACACAACGTAAGT at -238 (score 4.7); AGTTACCTTATGTAAGT at -118 (score 5.1)
  catR (BC3389): Transcriptional regulator of oxidative stress response, HxlR family
Operon yodC
  Site: ACTTACAAAATGTAAGT at -69 (score 5.7)
  yodC (BC4045): Putative NAD(P)H nitroreductase

Regulon: YodB/CatR regulon
Biological process: Oxidative stress response
Effector: Diamide; Quinone
Regulator family: HxlR
Regulator locus tag: BC3389, BC5197
Regulog: YodB/CatR - Bacillales
